Pathway figure: Model depicting PPP1R12A/PP1cD in the insulin signaling pathway
Paper: Protein phosphatase 1 regulatory subunit 12A and catalytic subunit δ, new members in the phosphatidylinositide 3 kinase insulin-signaling pathway. Thangiah Geetha, et al. J Endocrinol. ;214(3):437-443. PMC4445742, F4
Possible Homo sapiens genes, matched automatically to the figure's text: IRS1, GRB2, PDK1, PPP1R12A

Caption: A model depicting PPP1R12A/PP1cδ in the insulin signaling pathway. Insulin stimulation leads to the activation of PI3K, PDK1, Akt, and mTOR/Raptor, as well as PPP1R12A. This leads to increased interaction between IRS-1 and PPP1R12A/PP1cδ and the ability of the PPP1R12A/PP1cδ complex to dephosphorylate IRS-1. The main purpose of activation of the PPP1R12A/PP1cδ complex to dephosphorylate IRS1 may be to counterbalance the effect of insulin-activated serine/threonine kinases, resulting in balanced IRS1 pS/pT and proper insulin action through IRS1.
